Nbn: innate immunity interactions
Curated in InnateDB. Organism: Mus musculus.

- Nbn, Mre11a, Rpa1 and Atr physically associate with Parp1 (physical association). chromatin immunoprecipitation assay, fibroblast, embryonic fibroblast cell line, PMID 22246237